Type I IFN signaling in the context of bacterial infection
Impact of type I interferons on susceptibility to bacterial pathogens. Adeline Peignier, et al. Trends Microbiol. ;29(9):823-835. PMC8326292, F1

Type I IFNs are induced when bacteria are recognized by PRR, including nucleotide binding leucine rich repeat proteins such as NOD-1 and NOD-2 (NLR), RIG-I like receptors (RLR) and toll-like receptors (TLR) and cyclic GMP-AMP Synthase (cGAS). PRR sensing activates the transcription factors of the interferon regulatory factors (IRF) family, which, with NF-κB, stimulate the expression of type I IFNs, depicted here with IFN-β. IFN-β is then secreted and binds to the IFNAR receptor which signals through the JAK-STAT pathway. The phosphorylated forms of STAT-1 and STAT-2 and the interferon regulatory factors form a transcription factor complex that translocates to the nucleus where it induces the expression of hundreds of interferon stimulated genes (ISGs). IFN-β is also produced, allowing a positive feedback loop and paracrine signaling.
